# chondroitin 4-sulfotransferase
EC 2.8.2.5
Class: Transferases > Transferring sulfur-containing groups > Sulfotransferases
Systematic name: 3'-phosphoadenylyl-sulfate:chondroitin 4'-sulfonotransferase
Also called: chondroitin sulfotransferase; 3'-phosphoadenylyl-sulfate:chondroitin 4'-sulfotransferase

## Reaction
- 3'-phosphoadenylyl sulfate + chondroitin = adenosine 3',5'-bisphosphate + chondroitin 4'-sulfate

## Reactions in KEGG
- 3'-Phosphoadenylyl sulfate + Chondroitin <=> Adenosine 3',5'-bisphosphate + Chondroitin 4-sulfate (R02180)

## Substrates
- 3'-phosphoadenylyl sulfate; chondroitin

## Products
- adenosine 3',5'-bisphosphate; chondroitin 4'-sulfate

## Pathways
- Glycosaminoglycan biosynthesis - chondroitin sulfate / dermatan sulfate (map00532)

## Comment
- The sulfation takes place at the 4-position of N-acetyl-galactosamine residues of chondroitin. Not identical with EC 2.8.2.17 chondroitin 6-sulfotransferase.

## Orthologs
- chondroitin 4-sulfotransferase 11 (CHST11, K01017): human CHST11
- chondroitin 4-sulfotransferase 12 (CHST12, K04742): human CHST12
- chondroitin 4-sulfotransferase 13 (CHST13, K07779): human CHST13

## History
- EC 2.8.2.5 created 1965, modified 1986

## References
- Habuchi O and Miyashita N. Separation and characterization of chondroitin 6-sulfotransferase and chondroitin 4-sulfotransferase from chick embryo cartilage. Biochim Biophys Acta 717:414-21 (1982) PMID:6957247
- Nakanishi Y et al. Enzymatic transfer of galactosyl phosphate from UDP-galactose to UDP-N-acetylglucosamine. FEBS Lett 151:15-8 (1983) PMID:6130977
- Nakanishi Y et al. A terminal 6-sulfotransferase catalyzing a synthesis of N-acetylgalactosamine 4,6-bissulfate residue at the nonreducing terminal position of chondroitin sulfate. J Biol Chem 256:5443-9 (1981) PMID:6787041
- SUZUKI S and STROMINGER JL. Enzymatic sulfation of mucopolysaccharides in hen oviduct. I. Transfer of sulfate from 3'-phosphoadenosine 5'-phosphosulfate to mucopolysaccharides. J Biol Chem 235:257-66 (1960) PMID:13835879
- SUZUKI S and STROMINGER JL. Enzymatic sulfation of mucopolysaccharides in hen oviduct. II. Mechanism of the reaction studied with oligosaccharides and monosaccharides as acceptors. J Biol Chem 235:267-73 (1960) PMID:13835880
- SUZUKI S and STROMINGER JL. Enzymatic sulfation of mucopolysaccharides in hen oviduct. III. Mechanism of sulfation of chondrotin and chondrotin sulfate A. J Biol Chem 235:274-6 (1960) PMID:13835881
